Pathway figure: Microbial Cell Factories for Green Production of Vitamins
Paper: Microbial Cell Factories for Green Production of Vitamins. Yanyan Wang, et al. Front Bioeng Biotechnol. 2021;9:661562. PMC8247775, F2

Caption: L-ascorbic acid production pathway. (A) Classical Reichstein process: the seven-step Reichstein process involving six chemical transformations and one fermentation by Gluconobacter oxydans. (B) Two steps fermentation by mixed bacteria: G. oxydans, Bacillus megaterium and Ketogulonicigenium vulgare; (C) 2,5-Diketo-D-gluconic acid pathway: mixed or two stage fermentations with Erwinia sp. and Corynebacterium sp. or other species for the direct synthesis of 2-KLG.
